Relations of Homo sapiens MIR519C in Comparative Toxicogenomics Database, through Pathway Commons

MIR519C is affected by 17beta-estradiol [PMID 22113133]; benzo[a]pyrene [PMID 27901495].